Reaction: 3-alpha-iso-pravastatin [side 1] + H(+) [side 2] + ADP [side 2] + phosphate [side 2] = 3-alpha-iso-pravastatin [side 2] + ATP [side 2] + H2O [side 2]
Mass and charge balanced. Transport between compartments.
Compounds:
- 3-alpha-iso-pravastatin (MNXM1091850; biggM:3ispvs)
- H(+) (MNXM1; mnx:PROTON), H, charge 1, SMILES [H+]
- ADP (MNXM40333; chebi:456216), C10H12N5O10P2, charge -3, SMILES NC1=NC=NC2=C1N=CN2[C@@H]1O[C@H](COP(=O)([O-])OP(=O)([O-])[O-])[C@@H](O)[C@H]1O
- phosphate (MNXM9; chebi:43474), HO4P, charge -2, SMILES [H]OP(=O)([O-])[O-]
- ATP (MNXM3; chebi:30616), C10H12N5O13P3, charge -4, SMILES NC1=NC=NC2=C1N=CN2[C@@H]1O[C@H](COP(=O)([O-])OP(=O)([O-])OP(=O)([O-])[O-])[C@@H](O)[C@H]1O
- H2O (WATER; mnx:WATER), H2O, charge 0, SMILES [H]O[H]

The same reaction in each source database:
- BiGG: ADP C10H12N5O10P2 [cytosol] + H+ [cytosol] + Phosphate [cytosol] + 3-alpha-iso-pravastatin [extracellular] = ATP C10H12N5O13P3 [cytosol] + H2O H2O [cytosol] + 3-alpha-iso-pravastatin [cytosol]

Names: Efflux of 3-alpha-iso-pravastatin into bile

Source identifiers: BiGG 3ISPVSteb
MetaNetX MNXR153961
